EC 3.2.1.143: poly(ADP-ribose) glycohydrolase (BRENDA) (part 4 of 6)
Reaction: (ADP-ribose)n + H2O = (ADP-ribose)n-1 + ADP-ribose
Thermal stability in Bos taurus: poly(ADP-ribose) protects the enzyme from thermal inactivation [Hatakeyama 1986]; 30 °C (10 min, stable) [Hatakeyama 1986]; 45 °C (10 min, about 10% loss of activity) [Hatakeyama 1986]; 50 °C (10 min, complete inactivation) [Hatakeyama 1986]
Stability in Bos taurus: poly(ADP-ribose) protects the enzyme from thermal inactivation [Hatakeyama 1986]
Storage in Bos taurus: -80°C, stable for 3 months [Miwa 1974]; 4°C, 20% loss of activity after 1 month, addition of 0.1 mg/ml bovine serum albumin or 0.1 M NaCl to the diluted enzyme solution stabilizes the enzyme activity [Miwa 1974]; -20°C, retains 90-100% of its activity for at least 1.5 years [Hatakeyama 1986]
Cloning in Bos taurus: expression in Escherichia coli [Lin 1997]
Purification in Bos taurus: 4 poly(ADP-ribose) glycohydrolase isoforms: G1, G2, G3, G4 [Brochu 1994]
Application in Bos taurus: analysis (non-radioactive and quantitative assay system for PARG activity based on dot-blot assay using anti-poly(ADP-ribose) and nitrocellulose membrane. The maximum velocity Vmax and the Michaelis constant Km of PARG reaction according to this method are 4.46 microM and 128.33 micromol/min/mg, respectively) [Okita 2010]
Names used in Bos taurus: PARG [Lin 1997, Brochu 1994, Formentini 2008]; poly(ADP-ribose) glycohydrolase [Formentini 2008]

Protein in Rattus norvegicus: studied in [Pacheco-Rodriguez 1999, Concha 1988, Di Meglio 2003, Shirato 2007, Islam 2014]; Parg (Q9QYM2) [Kim 2012, Kim 2015]
Natural substrates and products in Rattus norvegicus: the enzyme functions as an endo-glycosidase to release oligo(ADP-ribose) and as an exo-glycosidase to release ADP-ribose. Long poly(ADP-ribose) polymers are efficiently hydrolyzed by a combination of endo- and exo-glycosidic activity, whereas smaller digestion products are poor substrates for the enzyme allowing release of oligo(ADP-ribose) chains that are ligands for histones and DNA repair and damage checkpoint proteins such as XRCC1 and p53 [Kim 2012]; PARP1-XRCC1 + H2O -> ? (efficient disassembly of complexes of the DNA scaffold repair protein XRCC1 and the poly(ADP-ribose) polymerase 1 by poly(ADP-ribose) glycohydrolase (PARG)) [Kim 2015]
Substrates and products in Rattus norvegicus: poly(ADP-ribose)n + H2O -> ADP-ribose [Pacheco-Rodriguez 1999, Concha 1988]; modification of the adenine moiety of poly(ADP-ribose) abrogates the susceptibility to digestion by the enzyme [Shirato 2007]; quantitative, real-time assay of PAR-dependent protein-protein interactions and PAR turnover by PARG. PARG degrades the PAR posttranslational modification by a combination of exo- and endo-glycohydrolase activity, leaving a single ADP-ribose moiety attached to PARP1 that is a substrate for the mono(ADP-ribose) (MAR) hydrolases [Kim 2015]; PARP1-XRCC1 + H2O -> ? (PARG rapidly reverses the PARylation of PARP1 and efficiently disassembles the PARP1-XRCC1 complex) [Kim 2015]
Inhibitors (-) in Rattus norvegicus: histone (due to noncovalent interactions of the protein with free ADP-ribose polymers) [Pacheco-Rodriguez 1999]; nuclear matrix proteins (due to non-covalent interactions of the protein with free ADP-ribose polymers) [Pacheco-Rodriguez 1999]; Poly(A) (inhibitory effect is eliminated when 250 mM KCl is present in the reaction mixture, inhibition is markedly diminished after hybridization with polyT) [Concha 1988]; Poly(G) (inhibitory effect is eliminated when 250 mM KCl is present in the reaction mixture) [Concha 1988]; poly(I) (inhibitory effect is eliminated when 250 mM KCl is present in the reaction mixture, inhibition is markedly diminished after hybridization with polyC) [Concha 1988]; poly(etheno ADP-ribose) (inhibits hydrolysis of ribose-ribose bonds by the enzyme, highly resistant to digestion by the enzyme) [Shirato 2007]; adenosine diphosphate (hydroxymethyl) pyrrolidinediol (ADP-HPD) [Islam 2014]; design and synthesis of phenolic hydrazide hydrazones as potent poly(ADP-ribose) glycohydrolase inhibitors, molecular docking analyses, overview [Islam 2014]; N'',N'''-bis[(E)-(2,3,4-trihydroxyphenyl)methylidene]carbonohydrazide [Islam 2014]; N'',N'''-bis[(E)-(3,4,5-trihydroxyphenyl)methylidene]carbonohydrazide [Islam 2014]; N'1,N'3-bis[(E)-(2,3,4-trihydroxyphenyl)methylidene]propanedihydrazide [Islam 2014]; N'1,N'3-bis[(E)-(3,4,5-trihydroxyphenyl)methylidene]propanedihydrazide [Islam 2014]; N'1,N'4-bis[(E)-(2,3,4-trihydroxyphenyl)methylidene]butanedihydrazide [Islam 2014]; N'1,N'4-bis[(E)-(3,4,5-trihydroxyphenyl)methylidene]butanedihydrazide [Islam 2014]; N'1,N'4-bis[(E)-(3,4-dihydroxyphenyl)methylidene]benzene-1,4-dicarbohydrazide (slight inhibition) [Islam 2014]; N'1,N'5-bis[(E)-(2,3,4-trihydroxyphenyl)methylidene]pentanedihydrazide [Islam 2014]; N'1,N'5-bis[(E)-(3,4,5-trihydroxyphenyl)methylidene]pentanedihydrazide [Islam 2014]; N'1-[(E)-(2,3,4-trihydroxyphenyl)methylidene]-N'3-[(Z)-(2,3,4-trihydroxyphenyl)methylidene]benzene-1,3-dicarbohydrazide [Islam 2014]; N'1-[(E)-(2,3,4-trihydroxyphenyl)methylidene]-N'4-[(Z)-(2,3,4-trihydroxyphenyl)methylidene]benzene-1,4-dicarbohydrazide [Islam 2014]; N'1-[(E)-(2,3-dihydroxyphenyl)methylidene]-N'3-[(Z)-(2,3-dihydroxyphenyl)methylidene]benzene-1,3-dicarbohydrazide [Islam 2014]; N'1-[(E)-(2,4,6-trihydroxyphenyl)methylidene]-N'3-[(Z)-(2,4,6-trihydroxyphenyl)methylidene]benzene-1,3-dicarbohydrazide [Islam 2014]; N'1-[(E)-(2,4,6-trihydroxyphenyl)methylidene]-N'4-[(Z)-(2,4,6-trihydroxyphenyl)methylidene]benzene-1,4-dicarbohydrazide [Islam 2014]
Inhibitors (-) in Rattus norvegicus: N'1-[(E)-(2,4-dihydroxyphenyl)methylidene]-N'3-[(Z)-(2,4-dihydroxyphenyl)methylidene]benzene-1,3-dicarbohydrazide [Islam 2014]; N'1-[(E)-(3,4,5-trihydroxyphenyl)methylidene]-N'3-[(Z)-(3,4,5-trihydroxyphenyl)methylidene]benzene-1,3-dicarbohydrazide [Islam 2014]; N'1-[(E)-(3,4,5-trihydroxyphenyl)methylidene]-N'4-[(Z)-(3,4,5-trihydroxyphenyl)methylidene]benzene-1,4-dicarbohydrazide [Islam 2014]; N'1-[(E)-(3,4-dihydroxyphenyl)methylidene]-N'3-[(Z)-(3,4-dihydroxyphenyl)methylidene]benzene-1,3-dicarbohydrazide [Islam 2014]; N'1-[(E)-(4,6-dihydroxycyclohexa-1,3-dien-1-yl)methylidene]-N'4-[(E)-(2,4-dihydroxyphenyl)methylidene]benzene-1,4-dicarbohydrazide (slight inhibition) [Islam 2014]; N'1-[(E)-(5,6-dihydroxycyclohexa-1,3-dien-1-yl)methylidene]-N'4-[(E)-(2,3-dihydroxyphenyl)methylidene]benzene-1,4-dicarbohydrazide (slight inhibition) [Islam 2014]; adenosine diphosphate (hydroxymethyl) pyrrolidinediol (ADP-HPD, tight binding inhibitor, binding structure, overview) [Kim 2012]
IC50 in Rattus norvegicus: 0.0001 mM for adenosine diphosphate (hydroxymethyl) pyrrolidinediol (pH 7.5, 37°C) [Islam 2014]; 0.001 mM for N'1-[(E)-(2,3,4-trihydroxyphenyl)methylidene]-N'4-[(Z)-(2,3,4-trihydroxyphenyl)methylidene]benzene-1,4-dicarbohydrazide (pH 7.5, 37°C) [Islam 2014]; 0.0016 mM for N'1,N'3-bis[(E)-(2,3,4-trihydroxyphenyl)methylidene]propanedihydrazide (pH 7.5, 37°C) [Islam 2014]; 0.0021 mM for N'1-[(E)-(3,4,5-trihydroxyphenyl)methylidene]-N'4-[(Z)-(3,4,5-trihydroxyphenyl)methylidene]benzene-1,4-dicarbohydrazide (pH 7.5, 37°C) [Islam 2014]; 0.0028 mM for N'',N'''-bis[(E)-(3,4,5-trihydroxyphenyl)methylidene]carbonohydrazide (pH 7.5, 37°C) [Islam 2014]; 0.0031 mM for N'1-[(E)-(2,3,4-trihydroxyphenyl)methylidene]-N'3-[(Z)-(2,3,4-trihydroxyphenyl)methylidene]benzene-1,3-dicarbohydrazide (pH 7.5, 37°C) [Islam 2014]; 0.0031 mM for N'',N'''-bis[(E)-(2,3,4-trihydroxyphenyl)methylidene]carbonohydrazide (pH 7.5, 37°C) [Islam 2014]; 0.0032 mM for N'1-[(E)-(3,4,5-trihydroxyphenyl)methylidene]-N'3-[(Z)-(3,4,5-trihydroxyphenyl)methylidene]benzene-1,3-dicarbohydrazide (pH 7.5, 37°C) [Islam 2014]; 0.0082 mM for N'1,N'4-bis[(E)-(3,4,5-trihydroxyphenyl)methylidene]butanedihydrazide (pH 7.5, 37°C) [Islam 2014]; 0.0098 mM for N'1,N'4-bis[(E)-(2,3,4-trihydroxyphenyl)methylidene]butanedihydrazide (pH 7.5, 37°C) [Islam 2014]; 0.0099 mM for N'1-[(E)-(2,4,6-trihydroxyphenyl)methylidene]-N'4-[(Z)-(2,4,6-trihydroxyphenyl)methylidene]benzene-1,4-dicarbohydrazide (pH 7.5, 37°C) [Islam 2014]; 0.0139 mM for N'1,N'5-bis[(E)-(2,3,4-trihydroxyphenyl)methylidene]pentanedihydrazide (pH 7.5, 37°C) [Islam 2014]; 0.0148 mM for N'1-[(E)-(2,3-dihydroxyphenyl)methylidene]-N'3-[(Z)-(2,3-dihydroxyphenyl)methylidene]benzene-1,3-dicarbohydrazide (pH 7.5, 37°C) [Islam 2014]; 0.0154 mM for N'1,N'3-bis[(E)-(3,4,5-trihydroxyphenyl)methylidene]propanedihydrazide (pH 7.5, 37°C) [Islam 2014]; 0.0188 mM for N'1-[(E)-(2,4,6-trihydroxyphenyl)methylidene]-N'3-[(Z)-(2,4,6-trihydroxyphenyl)methylidene]benzene-1,3-dicarbohydrazide (pH 7.5, 37°C) [Islam 2014]; 0.0192 mM for N'1-[(E)-(3,4-dihydroxyphenyl)methylidene]-N'3-[(Z)-(3,4-dihydroxyphenyl)methylidene]benzene-1,3-dicarbohydrazide (pH 7.5, 37°C) [Islam 2014]; 0.0274 mM for N'1,N'5-bis[(E)-(3,4,5-trihydroxyphenyl)methylidene]pentanedihydrazide (pH 7.5, 37°C) [Islam 2014]; 0.0401 mM for N'1-[(E)-(2,4-dihydroxyphenyl)methylidene]-N'3-[(Z)-(2,4-dihydroxyphenyl)methylidene]benzene-1,3-dicarbohydrazide (pH 7.5, 37°C) [Islam 2014]
Function in Rattus norvegicus: malfunction (genetic disruption of the enzyme leads to increased level of cell death by accumulation of poly(ADP-ribose)) [Islam 2014]; the Glu752 residue plays an important role in the enzyme's catalytic activity by functioning as a general acid or base to protonate the 2'-OH of the ribose of the leaving group, and subsequently activating a water molecule for nucleophilic attack [Islam 2014]; physiological function (the enzyme is responsible for the degradation of poly(ADP-ribose) (PAR) polymers) [Islam 2014]; structure analysis and comparisons, overview. The poorly structured A-domain does not contribute to PARG activity in vitro. The rPARG385 catalytic domain adopts a beanshaped structure with a deep central cleft containing the conserved PARG-signature motif (GGG-X6-8-QEE)10 and Tyr791 that contributes strongly to PARG catalytic efficiency and inhibitor binding. The active site cleft lies on one edge of the beta-sheet and an extended N-terminal segment containing the MTS wraps around the other edge of the beta-sheet, contributing to the PARG catalytic domain [Kim 2012]; physiological function (poly(ADP-ribose) glycohydrolase catalyzes the removal of poly(ADP-ribose) chains from posttranslationally modified proteins by hydrolysis of alpha(122-22) O-glycosidic linkages, functioning as an endo-glycosidase to release oligo(ADP-ribose) and as an exo-glycosidase to release ADP-ribose) [Kim 2012]; malfunction (a deficiency in PARG glycohydrolase activity prolongs DNA damage foci, containing PAR, and similarly delays DNA repair, causing hypersensitivity to DNA damaging agents and selective killing of repair-deficient tumors such as BRCA mutated breast cancers-deficient cancer cells in a manner similar to PARP inhibition) [Kim 2015]; quantitative, real-time assay of PAR-dependent protein-protein interactions and PAR turnover by PARG is an excellent tool for high-throughput screening to identify pharmacological modulators of PAR metabolism that [Kim 2015]; physiological function (the PAR posttranslational modification by itself is a high affinity ligand for XRCC1, requiring a minimum chain length of 7 ADP-ribose units in the oligo(ADP-ribose) ligand for a stable interaction with XRCC1. This discrete binding interface enables the poly(ADP-ribose) (PAR) glycohydrolase (PARG) to completely disassemble the PARP1-XRCC1 complex without assistance from a mono(ADP-ribose) glycohydrolase. XRCC1 and other PAR-binding proteins mediate many of the downstream responses to PARP1 activation in the face of DNA damage. PARG rapidly reverses the PARylation of PARP1 and efficiently disassembles the PARP1-XRCC1 complex, thereby uncoupling the DNA repair scaffolding activities of XRCC1 from PARP1, which is targeted for proteasomal degradation after recruiting XRCC1 to sites of DNA damage. Ability of PARG to regulate the PARP1-XRCC1 interaction by converting PARylated PARP1 into MARylated PARP1, which retains a terminal ADP-ribose modification but does not bind to XRCC1) [Kim 2015]
Localisation in Rattus norvegicus: nucleus [Pacheco-Rodriguez 1999]; in round spermatids, high level of 60 kDa isoform in post-nuclear fraction [Di Meglio 2003]; nucleus (of primary spermatocyte, mainly presence and activity of 110 kDa isoform) [Di Meglio 2003]
Source tissue in Rattus norvegicus: liver [Pacheco-Rodriguez 1999]; testis [Concha 1988]; germ cell (differentiating rat germinal cell, presence of both enzyme isoforms of 60 kDa and 110 kDa) [Di Meglio 2003]; spermatid [Di Meglio 2003]; spermatocyte [Di Meglio 2003]
Variants in Rattus norvegicus: E752N (site-directed mutagenesis, catalytically inactive mutant) [Kim 2015]
Subunits in Rattus norvegicus: structure analysis and comparisons, overview. The enzyme comprises an N-terminal regulatory and targeting domain (A-domain; residues 1-456), a central mitochondrial targeting sequence (MTS, residues 457-472), and a C-terminal catalytic domain (residues 473-972). The rPARG385 catalytic domain adopts a beanshaped structure with a deep central cleft containing the conserved PARG-signature motif (GGG-X6-8-QEE)10 and Tyr791 that contributes strongly to PARG catalytic efficiency and inhibitor binding. The structure consists of a alpha-beta-alpha fold with a nine-stranded, mixed beta-sheet flanked by several layers of alpha-helices [Kim 2012]
pH optimum in Rattus norvegicus: 7.5 (assay at) [Islam 2014, Kim 2012]
Temperature optimum in Rattus norvegicus: 37 °C (assay at) [Islam 2014]; 30 °C (assay at) [Kim 2012]
Crystal structure in Rattus norvegicus: purified truncated native and selenomethionine-labeled enzymes comprising residues 385-972 and lacking the A-domain, free or in complex with adenosine diphosphate (hydroxymethyl) pyrrolidinediol, hanging drop vapour diffusion method, mixing of 15 mg/ml protein in 25 mM HEPES, pH 7.5, 150 mM NaCl, 5% glycerol and 2 mM DTT, with an equal volume of well solution containing 16-20% w/v PEG 2000 monomethylether, 0.1 M Tris-HCl, pH 7.5, 0.1 M NaCl, and 0.2 M potassium thiocyanate, 22°C, X-ray diffraction structure determination and analysis at 1.95 A resolution [Kim 2012]
Cloning in Rattus norvegicus: expression as glutathione S-transferase fusion protein [Shirato 2007]; recombinant expression of His6-tagged truncated enzyme comprising residues 385-972 in Escherichia coli strain BL21 co-expressing GroESL chaperone [Kim 2012]; gene PARG, recombinant expression of wild-type enzyme and catalytically inactive mutant E752N, both comprising residues 385-972, in Escherichia coli strain Tuner (DE3) cells, coexpression of GroESL chaperone [Kim 2015]
Purification in Rattus norvegicus: partial [Pacheco-Rodriguez 1999]; recombinant His6-tagged truncated enzyme, native and selenomethionine-labeled, from Escherichia coli strain BL21 by nickel affinity and heparin affinity chromatography, and gel filtration [Kim 2012]
Names used in Rattus norvegicus: PARG [Islam 2014, Kim 2012, Kim 2015]; PAR glycohydrolase [Kim 2015]

Protein in Mus musculus: studied in [Blenn 2006, Sevigny 2003, Cortes 2004, Ying 2001, Cuzzocrea 2006, Burns 2009, Blenn 2011, Sahaboglu 2014]; Adprs (Q8CG72) [Oka 2006]; hypomorphic mouse model in which exons 2 and 3 of PARG gene have been deleted [Gao 2007]; Parg (O88622) [Wang 2014]
Reaction and mechanism in Mus musculus: (ADP-ribose)n + H2O = (ADP-ribose)n-1 + ADP-ribose (catalytic mechanism, structure-function analysis, overview) [Wang 2014]
Natural substrates and products in Mus musculus: enzyme is a necessary component of the poly(ADP-ribose) polymerase 1 mediated cell death pathway [Ying 2001]; enzyme activity modulates the inflammatory response and tissue events associated with spinal cord trauma and participates in target organ damage under these conditions [Cuzzocrea 2006]; function in cell death [Burns 2009]; poly(ADP-D-ribose)n + H2O -> poly(ADP-D-ribose)n-1 + ADP-ribose [Wang 2014]
Substrates and products in Mus musculus: no substrate: mono-ADP-ribosylated proteins, ADP-ribose-arginine, ADP-ribose-cysteine, ADP-ribose-diphthaminde, ADP-ribose-asparagine [Oka 2006]; poly(ADP-ribose)n + H2O -> ADP-ribose (product: and lower molecular weight poly(ADP-ribose)n fragment products, no product: phosphoribosyl-AMP) [Oka 2006]; histone-bound poly(ADP-ribose) + H2O -> ADP-ribose + ADP-ribose oligomer + ? (C14-labelled poly(ADP-ribose) produced by PARP-1 (poly(ADP-ribose) polymerase) of labelled NAD+) [Burns 2009]; poly(ADP-ribose) + H2O -> ADP-ribose oligomer + ADP-ribose [Blenn 2011]; poly(ADP-D-ribose)n + H2O -> poly(ADP-D-ribose)n-1 + ADP-ribose (binding structure of ADP-ribose to wild-type and mutant enzymes, overview) [Wang 2014]
Activators (+) in Mus musculus: the N-terminal regulatory fragment can activate in trans the inactive enzyme fragment depleted with this segment. This suggests that, whereas the enzyme activity can be inhibited by disrupting the docking of this segment to its enzyme binding groove (via posttranslational modification or protein-proteins interactions), the enzyme can be reversibly activated once the disruptive factor is removed [Wang 2014]
Inhibitors (-) in Mus musculus: gallotannin (inhibition of enzyme activity. In presence of inhibitor, reduction of cell death after exposure to hydrogen peroxide, N-methyl-D-aspartate, or N-methyl-NĀ-nitro-N-nitrosoguanidine) [Ying 2001]; nobotanin B (inhibition of enzyme activity. In presence of inhibitor, reduction of cell death after exposure to hydrogen peroxide, N-methyl-D-aspartate, or N-methyl-NĀ-nitro-N-nitrosoguanidine) [Ying 2001]; N-bis-(3-phenyl-propyl)9-oxo-fluorene-2,7-diamide (i.e. GPI 16552, pharmacological inhibitor. Enzyme inhibition results in significant reduction of spinal cord inflammation and tissue injury, neutrophil infiltration, cytokine production, and apoptosis upon spinal cord injury. Additionally, inhibition significantly ameliorates the recovery of limb function) [Cuzzocrea 2006]; phosphorodiamidate morpholino oligonucleotide (antisense phosphorodiamidate morpholino oligonucleotide blocks exon 1 of the full length nuclear PARG 111 kDa isoform, slowing down the rate of nuclear poly(ADP-ribose) degradation, attenuating poly(ADP-ribose) polymerase-1 mediated cell death, reducing PARG expression as shown by immunostaining, upon incubation with 50 microM alcylating agent N-methyl-N'-nitro-N'-nitrosoguanidine to induce cell death blocking of nuclear PARG reduced cell condensation and cell death, no inhibitory influence on cytosol PARG) [Burns 2009]; adenosine 5'-diphosphate-(hydroxymethyl)-pyrrolidinediol (ADP-HPD, an analogue of ADP-ribose) [Wang 2014]; the N-terminal regulatory fragment can activate in trans the inactive enzyme fragment depleted with this segment. This suggests that, whereas the enzyme activity can be inhibited by disrupting the docking of this segment to its enzyme binding groove (via posttranslational modification or protein-proteins interactions), the enzyme can be reversibly activated once the disruptive factor is removed [Wang 2014]
IC50 in Mus musculus: 0.00012 mM for adenosine 5'-diphosphate-(hydroxymethyl)-pyrrolidinediol (pH and temperature not specified in the publication) [Wang 2014]
Function in Mus musculus: physiological function (poly(ADP-ribose)glycohydrolase is an upstream regulator of Ca2+ fluxes in oxidative cell death. Transient receptor potential 2 is the primary Ca2+ channel for cell death signaling under poly(ADP-ribose)glycohydrolase control) [Blenn 2011]; malfunction (knockout mutants of isozyme PARG110 show resistance to photoreceptor degeneration, the mutant retina is morphologically and functionally undistinguishable from wild-type. Absence of PARG110 disrupts the poly-ADP-ribose polymerase activation) [Sahaboglu 2014]; metabolism (isozyme PARG110 and poly-ADP-ribose polymerase-1 act in a positive feedback loop, which is especially active under pathologic conditions) [Sahaboglu 2014]; physiological function (causal involvement of wild-type isozyme PARG110 in the process of photoreceptor degeneration. Contrasting its anticipated role as a functional antagonist, absence of PARG110 correlated with low PARP activity, suggesting that PARG110 and PARP1 act in a positive feedback loop, which is especially active under pathologic conditions) [Sahaboglu 2014]; E748 and E749 are the key catalytic residues in the signature loop, N733 directly recognizes the 3'-OH on the proximal ribose, catalytic domain structure in apo- and liganded-states, overview. The N-terminal flexible peptide preceding the enzyme's catalytic domain may regulate the enzymatic activity, catalytic and regulatory mechanisms, overview. A binding site outside of the catalytic cleft for iso-ADP-ribose, which is probably the smallest enzyme subtrate containing the alpha(1->2) ribose-ribose glycosidic bond, may explain the processivity of the enzyme activity [Wang 2014]; physiological function (protein poly(ADP-ribosyl)ation regulates a number of important cellular processes. Poly(ADP-ribose) glycohydrolase is the primary enzyme responsible for hydrolyzing the poly(ADP-ribose) polymer in vivo) [Wang 2014]
Localisation in Mus musculus: cytosol [Oka 2006, Burns 2009]; nucleus [Oka 2006, Burns 2009, Blenn 2011]; nucleus (110 kDa nuclear PARG isoform) [Sahaboglu 2014]
Source tissue in Mus musculus: astrocyte (primary culture) [Sevigny 2003]; cell culture (primary culture of astrocytes, neurons, and C6 glioma cells, no overall differences in enzyme activity between these cell types) [Sevigny 2003]; glioma cell (primary culture, highest ratio of nuclear to cytoplasmic enzyme activity) [Sevigny 2003]; neuron (primary culture, lowest ratio of nuclear to cytoplasmic enzyme activity) [Sevigny 2003]; brain (high abundance) [Oka 2006]; liver (high abundance) [Oka 2006]; present in all tissues tested [Oka 2006]; ovary (high abundance) [Oka 2006]; spleen (high abundance) [Oka 2006]; embryonic stem cell (embryonic stem cell) [Cortes 2004]; astrocyte (cell culture) [Ying 2001]; cell culture (of neuronal cell and astrocytes) [Ying 2001]; neuron [Ying 2001]; astrocyte (cortical cell culture) [Burns 2009]; MEF cell [Blenn 2011]; retina [Sahaboglu 2014]
Variants in Mus musculus: enzyme knockout mutation is lethal. Silencing by RNA interference results in 10% of enzyme protein that are sufficient to ensure normal proliferation through several subculturing rounds and cells that are able to repair DNA damage induced by sublethal doses of H2O2. Silenced cells are more resistant than wild-type to oxidant-induced apoptosis while exhibiting delayed poly(ADP-ribose) degradation and transient accumulation of ADP-ribose polymers [Blenn 2006]; D77N/D78N (no enzymic activity, binding of ADP-ribose is similar to wild-type) [Oka 2006]; E238Q/E239Q (catalytic activity similar to wild-type) [Oka 2006]; E261Q/E262Q (catalytic activity similar to wild-type) [Oka 2006]; deletion of enzyme gene by gene targeting in embryonic stem cells and mice, severe compromisation of automodification of poly(ADP-ribose) polymerase 1. Enzyme deficient mice are viable and fertile, but hypersensitive to alkylating agents and ionizing radiation, and susceptible to streptozotocin-induced diabetes and endotoxic shock [Cortes 2004]; hypomorphic mouse model in which exons 2 and 3 of PARG gene have been deleted. Mutants exhibits nuclear localization of the enzyme which contains a catalytic domain but lacks the N-terminal region. Following DNA damage induced by N-methyl-N'-nitro-N-nitrosoguanidine, activity of both poly(ADP-ribose) glycohydrolase and poly(ADP-ribose) polymerase in mutant cell increases. Increase in poly(ADP-ribose) glycohydrolase activity leads to decrease in poly(ADP-ribose) polymerase-1 automodification resulting in increased activity. Mutant cells also show reduced formation of XCRR1 foci, delayed H2AX phosphorylation, decreased DNA break intermediates during repair, and increased cell death [Gao 2007]; disruption of poly(ADP-ribose) glycohydrolase gene results in significant reduction of spinal cord inflammation and tissue injury, neutrophil infiltration, cytokine production, and apoptosis upon spinal cord injury [Cuzzocrea 2006]; E748N (site-directed mutagenesis, the mutant is inactive, activity is disrupted due to significant conformational changes) [Wang 2014]; E748Q (site-directed mutagenesis, the mutant activity is highly reduced compared to the wild-type enzyme) [Wang 2014]; E749N (site-directed mutagenesis, the mutant is inactive, activity is disrupted due to significant conformational changes) [Wang 2014]; E749Q (site-directed mutagenesis, the mutant activity is highly reduced compared to the wild-type enzyme) [Wang 2014]
Variants in Mus musculus: F868A (site-directed mutagenesis, the mutant activity is reduced compared to the wild-type enzyme) [Wang 2014]; G737A/G738A (site-directed mutagenesis, the mutant activity is reduced compared to the wild-type enzyme) [Wang 2014]; G866A (site-directed mutagenesis, the mutant activity is reduced compared to the wild-type enzyme) [Wang 2014]
Subunits in Mus musculus: x * 39000, SDS-PAGE [Oka 2006]
Molecular weight in Mus musculus: 39000 Da (x * 39000, SDS-PAGE) [Oka 2006]
Crystal structure in Mus musculus: enzyme catalytic domain free or in complexes with ADP-ribose and inhibitor ADP-HPD, as well as four enzyme catalytic residues mutants, X-ray diffraction structure determination and analysis [Wang 2014]
Application in Mus musculus: medicine (enzyme activity modulates the inflammatory response and tissue events associated with spinal cord trauma and participates in target organ damage under these conditions) [Cuzzocrea 2006]; medicine (the enzyme is a potential target for neuroprotective treatments for retinal degeneration) [Sahaboglu 2014]; drug development (the enzyme is a target for development of specific inhibitors) [Wang 2014]
Names used in Mus musculus: ARH3 [Oka 2006]; PARG110 [Cortes 2004]; PARG (several isoforms, full length nuclear PARG is studied) [Burns 2009]; poly(ADP-ribose) glycohydrolase [Burns 2009]; PAR glycohydrolase [Blenn 2011]; PARG [Blenn 2011, Sahaboglu 2014, Wang 2014]; poly-ADP-glycohydrolase [Sahaboglu 2014]

References:
[Lin 1997] Lin, W.; Ame, J.C.; Aboul-Ela, N.; Jacobson, E.L.; Jacobson, M.K. Isolation and characterization of the cDNA encoding bovine poly(ADP-ribose) glycohydrolase (1997), J. Biol. Chem., 272, 11895-11901.
[Brochu 1994] Brochu, G.; Shah, G.M.; Poirier, G.G. Purification of poly(ADP-ribose) glycohydrolase detection of its isoforms by a zymogram following one- or two-dimensional electrophoresis (1994), Anal. Biochem., 218, 265-272.
[Pacheco-Rodriguez 1999] Pacheco-Rodriguez, G.; Alvarez-Gonzalez, R. Measurement of poly(ADP-ribose) glycohydrolase activity by high resolution polyacrylamide gel electrophoresis: specific inhibition by histones and nuclear matrix proteins (1999), Mol. Cell. Biochem., 193, 13-18.
[Concha 1988] Concha, I.I.; Koide, S.S.; Burzio, L.O. Characteristics of the inhibition of poly(ADP-ribose) glycohydrolase by homopolypurines (1988), Biochem. Int., 16, 397-403.
[Miwa 1974] Miwa, M.; Tanaka, M.; Matsushima, T.; Sugimura, T. Purification and properties of a glycohydrolase from calf thymus splitting ribose-ribose linkages of poly(adenosine diphosphate ribose) (1974), J. Biol. Chem., 249, 3475-3482.
[Hatakeyama 1986] Hatakeyama, K.; Nemoto, Y.; Ueda, K.; Hayaishi, O. Purification and characterization of poly(ADP-ribose) glycohydrolase. Different modes of action on large and small poly(ADP-ribose) (1986), J. Biol. Chem., 261, 14902-14911.
[Blenn 2006] Blenn, C.; Althaus, F.R.; Malanga, M. Poly(ADP-ribose) glycohydrolase silencing protects against H2O2-induced cell death (2006), Biochem. J., 396, 419-429.
[Sevigny 2003] Sevigny, M.B.; Silva, J.M.; Lan, W.C.; Alano, C.C.; Swanson, R.A. Expression and activity of poly(ADP-ribose) glycohydrolase in cultured astrocytes, neurons, and C6 glioma cells (2003), Brain Res. Mol. Brain Res., 117, 213-220.
[Oka 2006] Oka, S.; Kato, J.; Moss, J. Identification and characterization of a mammalian 39-kDa poly(ADP-ribose) glycohydrolase (2006), J. Biol. Chem., 281, 705-713.
[Di Meglio 2003] Di Meglio, S.; Denegri, M.; Vallefuoco, S.; Tramontano, F.; Scovassi, A.I.; Quesada, P. Poly(ADPR) polymerase-1 and poly(ADPR) glycohydrolase level and distribution in differentiating rat germinal cells (2003), Mol. Cell. Biochem., 248, 85-91.
[Cortes 2004] Cortes, U.; Tong, W.M.; Coyle, D.L.; Meyer-Ficca, M.L.; Meyer, R.G.; Petrilli, V.; Herceg, Z.; Jacobson, E.L.; Jacobson, M.K.; Wang, Z.Q. Depletion of the 110-kilodalton isoform of poly(ADP-ribose) glycohydrolase increases sensitivity to genotoxic and endotoxic stress in mice (2004), Mol. Cell. Biol., 24, 7163-7178.
[Ying 2001] Ying, W.; Sevigny, M.B.; Chen, Y.; Swanson, R.A. Poly(ADP-ribose) glycohydrolase mediates oxidative and excitotoxic neuronal death (2001), Proc. Natl. Acad. Sci. USA, 98, 12227-12232.
[Shirato 2007] Shirato, M.; Tozawa, S.; Maeda, D.; Watanabe, M.; Nakagama, H.; Masutani, M. Poly(etheno ADP-ribose) blocks poly(ADP-ribose) glycohydrolase activity (2007), Biochem. Biophys. Res. Commun., 355, 451-456.
[Gao 2007] Gao, H.; Coyle, D.L.; Meyer-Ficca, M.L.; Meyer, R.G.; Jacobson, E.L.; Wang, Z.Q.; Jacobson, M.K. Altered poly(ADP-ribose) metabolism impairs cellular responses to genotoxic stress in a hypomorphic mutant of poly(ADP-ribose) glycohydrolase (2007), Exp. Cell Res., 313, 984-996.
[Cuzzocrea 2006] Cuzzocrea, S.; Genovese, T.; Mazzon, E.; Crisafulli, C.; Min, W.; Di Paola, R.; Muia, C.; Li, J.H.; Esposito, E.; Bramanti, P.; Xu, W.; Massuda, E.; Zhang, J.; Wang, Z.Q. Poly(ADP-ribose) glycohydrolase activity mediates post-traumatic inflammatory reaction after experimental spinal cord trauma (2006), J. Pharmacol. Exp. Ther., 319, 127-138.
[Formentini 2008] Formentini, L.; Arapistas, P.; Pittelli, M.; Jacomelli, M.; Pitozzi, V.; Menichetti, S.; Romani, A.; Giovannelli, L.; Moroni, F.; Chiarugi, A. Mono-galloyl glucose derivatives are potent poly(ADP-ribose) glycohydrolase (PARG) inhibitors and partially reduce PARP-1-dependent cell death (2008), Br. J. Pharmacol., 155, 1235-1249.
[Burns 2009] Burns, D.M.; Ying, W.; Kauppinen, T.M.; Zhu, K.; Swanson, R.A. Selective down-regulation of nuclear poly(ADP-ribose) glycohydrolase (2009), PLoS ONE, 4, e4896.
[Okita 2010] Okita, N.; Ashizawa, D.; Ohta, R.; Abe, H.; Tanuma, S. Discovery of novel poly(ADP-ribose) glycohydrolase inhibitors by a quantitative assay system using dot-blot with anti-poly(ADP-ribose) (2010), Biochem. Biophys. Res. Commun., 392, 485-489.
[Blenn 2011] Blenn, C.; Wyrsch, P.; Bader, J.; Bollhalder, M.; Althaus, F.R. Poly(ADP-ribose)glycohydrolase is an upstream regulator of Ca2+ fluxes in oxidative cell death (2011), Cell. Mol. Life Sci., 68, 1455-1466.
[Islam 2014] Islam, R.; Koizumi, F.; Kodera, Y.; Inoue, K.; Okawara, T.; Masutani, M. Design and synthesis of phenolic hydrazide hydrazones as potent poly(ADP-ribose) glycohydrolase (PARG) inhibitors (2014), Bioorg. Med. Chem. Lett., 24, 3802-3806.
[Sahaboglu 2014] Sahaboglu, A.; Tanimoto, N.; Bolz, S.; Garrido, M.G.; Ueffing, M.; Seeliger, M.W.; Loewenheim, H.; Ekstroem, P.; Paquet-Durand, F. Knockout of PARG110 confers resistance to cGMP-induced toxicity in mammalian photoreceptors (2014), Cell Death Dis., 5, e1234.
[Kim 2012] Kim, I.K.; Kiefer, J.R.; Ho, C.M.; Stegeman, R.A.; Classen, S.; Tainer, J.A.; Ellenberger, T. Structure of mammalian poly(ADP-ribose) glycohydrolase reveals a flexible tyrosine clasp as a substrate-binding element (2012), Nat. Struct. Mol. Biol., 19, 653-656.
[Wang 2014] Wang, Z.; Gagne, J.P.; Poirier, G.G.; Xu, W. Crystallographic and biochemical analysis of the mouse poly(ADP-ribose) glycohydrolase (2014), PLoS ONE, 9, e86010.
[Kim 2015] Kim, I.; Stegeman, R.; Brosey, C.; Ellenberger, T. A quantitative assay reveals ligand specificity of the DNA scaffold repair protein XRCC1 and efficient disassembly of complexes of XRCC1 and the poly(ADP-ribose) polymerase 1 by poly(ADP-ribose) glycohydrolase (2015), J. Biol. Chem., 290, 3775-3783 .